RPL41: innate immunity interactions
Curated in InnateDB. Organism: Homo sapiens.

- APP interacts with RPL41 (physical association). protein array, PMID 21832049
- IKBKG interacts with RPL41 (physical association). protein array, PMID 20098747